HELZ2: pathway-derived functional interactions
Reactome functional interaction network. Organism: Homo sapiens.

HELZ2 acts on and is inhibited (-) by [activation, inhibition, shared input] HDAC3, NCOR1, NCOR2.
HELZ2 acts on and is inhibited (-) by [activation, inhibition] AHRR, GPS2, MTF1, NR1D1, NR1H2, NR1H3, NR1H4, RXRB, TGFB1, TNF, WNT1, WNT10B.
HELZ2 inhibits (-) and is acted on by [activation, inhibition, same reaction] CEBPA.
HELZ2 is functionally linked, without direction, to [same complex, same reaction, shared input] CCNC, CDK19, CDK8, CREBBP, EP300, FAM120B, MED1, MED10, MED11, MED12, MED13, MED13L, MED14, MED15, MED16, MED17, MED18, MED19, MED20, MED21, MED22, MED23, MED24, MED25, MED26, MED27, MED28, MED29, MED30, MED31, MED4, MED6, MED7, MED8, MED9, NCOA3, PPARA, PPARG, PPARGC1A, THRAP3.
HELZ2 is functionally linked, without direction, to [same reaction] AHR, BMAL1, CARM1, CCND3, CDK4, CEBPB, CHD9, CLOCK, EBF1, ESRRA, NCOA6, NFYA, NFYB, NFYC, NPAS2, NRF1, PPARGC1B, RORA, SMARCD3, SP1, SREBF1, SREBF2, TGS1.
HELZ2 is functionally linked, without direction, to [shared input] FABP1, FABP4, SIN3A, SIN3B.
HELZ2 is inhibited by (-) [inhibition, same complex, same reaction, shared input] NCOA1, NCOA2, RXRA, TBL1X, TBL1XR1.
HELZ2 is inhibited by (-) [inhibition] ARNT, ARNT2.